Ecdysone signalling in ovarian stem cell niche
Ecdysteroids affect Drosophila ovarian stem cell niche formation and early germline differentiation. Annekatrin König, et al. EMBO J. 2011 Apr 20;30(8):1549-1562. PMC3102283, F8

Model showing the role of the ecdysone signalling in Drosophila ovarian stem cell niche. During development (green arrow) ecdysone signalling participates in defining the stem cell niche size. During adulthood (black arrows) this hormonal pathway has a dual role in regulation of early germline differentiation: regulation of cell contacts and cell shape rearrangements via adjustment of adhesion complexes and cytoskeletal proteins in ESCs and their progeny and control of the potency of TGF-β signalling.

Automatic matches of the figure's words to Drosophila melanogaster gene names (unchecked): tai, ab, ec, esc, bam, Gsc, cb
